# Benzylpenicillin Action Pathway (New) (SMP0125223, PW126765)

Organism: Staphylococcus aureus (strain USA300)
Category: Metabolite Pathway / Drug Action

## Summary
Benzylpenicillin is a beta -lactam antimicrobial used for the treatment of infections caused by gram-positive cocci, in particular streptococcal infections. This form of penicillin is typically used in intravenous or long-acting injectable formulations due to poor oral absorption. Benzylpenicillin (Penicillin G) is narrow spectrum antibiotic used to treat infections caused by susceptible bacteria. It is a natural penicillin antibiotic that is administered intravenously or intramuscularly due to poor oral absorption. Penicillin G may also be used in some cases as prophylaxis against susceptible organisms. It is used in the treatment of severe infections caused by penicillin G-susceptible microorganisms when rapid and high penicillin levels are required such as in the treatment of septicemia, meningitis, pericarditis, endocarditis and severe pneumonia. Penicillin G inhibits penicillin binding proteins. Penicillin binding proteins are responsible for glycosyltransferase and transpeptidase reactions that lead to cross-linking of D-alanine and D-aspartic acid in bacterial cell walls. Inhibition of this protein leads to upregulation of autolytic enzymes and inhibition of cell wall synthesis. Penicillin G is bactericidal and kills off the bacteria that it affects.

## Genes in the diagram
pbp3

## Compounds and other labels in the diagram
Amoxicillin; D-Alanine; D-Aspartic acid; Penicillin; Penicillin G; Peptide; Protein

## References
PMID 29939545